# 4-hydroxy-3-methylbut-2-en-1-yl diphosphate reductase
EC 1.17.7.4
Class: Oxidoreductases > Acting on CH or CH2 groups > With an iron-sulfur protein as acceptor
Systematic name: 3-methylbut-3-en-1-yl-diphosphate:ferredoxin oxidoreductase
Also called: isopentenyl-diphosphate:NADP+ oxidoreductase; LytB; (E)-4-hydroxy-3-methylbut-2-en-1-yl diphosphate reductase; HMBPP reductase; IspH; LytB/IspH; isopentenyl-diphosphate:ferredoxin oxidoreductase

Reaction
- (1) 3-methylbut-3-en-1-yl diphosphate + 2 oxidized ferredoxin [iron-sulfur] cluster + H2O = (E)-4-hydroxy-3-methylbut-2-en-1-yl diphosphate + 2 reduced ferredoxin [iron-sulfur] cluster + 2 H+
- (2) prenyl diphosphate + 2 oxidized ferredoxin [iron-sulfur] cluster + H2O = (E)-4-hydroxy-3-methylbut-2-en-1-yl diphosphate + 2 reduced ferredoxin [iron-sulfur] cluster + 2 H+

Reactions in KEGG
- 1-Hydroxy-2-methyl-2-butenyl 4-diphosphate + 2 Reduced ferredoxin + 2 H+ <=> Isopentenyl diphosphate + 2 Oxidized ferredoxin + H2O (R05884)
- Dimethylallyl diphosphate + 2 Oxidized ferredoxin + H2O <=> 1-Hydroxy-2-methyl-2-butenyl 4-diphosphate + 2 Reduced ferredoxin + 2 H+ (R08210)

Substrates
- 3-methylbut-3-en-1-yl diphosphate; oxidized ferredoxin [iron-sulfur] cluster; H2O; prenyl diphosphate

Products
- (E)-4-hydroxy-3-methylbut-2-en-1-yl diphosphate; reduced ferredoxin [iron-sulfur] cluster; H+

Pathways
- Terpenoid backbone biosynthesis (map00900)
- Metabolic pathways (map01100)
- Biosynthesis of secondary metabolites (map01110)

Comment
- An iron-sulfur protein that contains an unusual [4Fe-4S] cluster [5,6]. This enzyme forms a system with a ferredoxin or a flavodoxin and an NAD(P)H-dependent reductase. This is the last enzyme in the non-mevalonate pathway for isoprenoid biosynthesis. This pathway, also known as the 1-deoxy-D-xylulose 5-phosphate (DOXP) or as the 2-C-methyl-D-erythritol-4-phosphate (MEP) pathway, is found in most bacteria and in plant chloroplasts. The enzyme acts in the reverse direction, producing a 5:1 mixture of 3-methylbut-3-en-1-yl diphosphate and prenyl diphosphate.

Orthologs
- 4-hydroxy-3-methylbut-2-en-1-yl diphosphate reductase (ispH, lytB, K03527): Arabidopsis HDR; E. coli ispH

History
- EC 1.17.7.4 created 2003 as EC 1.17.1.2, modified 2009, transferred 2016 to EC 1.17.7.4

References
- Rohdich F et al. Studies on the nonmevalonate terpene biosynthetic pathway: metabolic role of IspH (LytB) protein. Proc Natl Acad Sci U S A 99:1158-63 (2002) PMID:11818558
- Hintz M et al. Identification of (E)-4-hydroxy-3-methyl-but-2-enyl pyrophosphate as a major activator for human gammadelta T cells in Escherichia coli. FEBS Lett 509:317-22 (2001) PMID:11741609
- Charon L et al. On the reduction steps in the mevalonate independent 2-C-methyl-D-erythritol 4-phosphate (MEP) pathway for isoprenoid biosynthesis in the bacterium Zymomonas mobilis. Tetrahedron Lett 40:7231-7234 (1999)
- Rohrich RC et al. Reconstitution of an apicoplast-localised electron transfer pathway involved in the isoprenoid biosynthesis of Plasmodium falciparum. FEBS Lett 579:6433-8 (2005) PMID:16289098
- Wolff M et al. Isoprenoid biosynthesis via the methylerythritol phosphate pathway: the (E)-4-hydroxy-3-methylbut-2-enyl diphosphate reductase (LytB/IspH) from Escherichia coli is a [4Fe-4S] protein. FEBS Lett 541:115-20 (2003) PMID:12706830
- Faus I et al. Isoprenoid Biosynthesis in Pathogenic Bacteria: Nuclear Resonance Vibrational Spectroscopy Provides Insight into the Unusual [4Fe-4S] Cluster of the E. coli LytB/IspH Protein. Angew Chem Int Ed Engl 54:12584-7 (2015) PMID:26118554
